Insulin signaling pathway under physiological condition
Analysis of Association between Vitamin D Deficiency and Insulin Resistance. Izabela Szymczak-Pajor, et al. Nutrients. 2019 Apr;11(4):794. PMC6520736, F2

The insulin signaling pathway under physiological condition. Insulin action is initiated via its binding to insulin receptor (IR). The activation of IR contributes to the dimerization of the receptor and generation of the heterotetrameric form. Autophosphorylation of IR leads to the formation of numerous phosphotyrosine residues which are potential docking sites for the component of other signaling pathways []. The recruitment and phosphorylation of numerous substrate proteins, including insulin-receptor substrate (IRS) proteins, are allowed via multiple phosphotyrosines []. Phosphorylated IRSs activate and translocate phosphatidylinositol-3-kinase (PI3K) to the plasma membrane, and PI3K phosphorylates phosphatidylinositol 4,5-biphosphate (PIP2) to phosphatidylinositol-3,4,5-biphosphate (PIP3)—a key lipid signaling molecule. The level of PIP3 is under control of phosphatase and tensin homolog (PTEN) and SH2-containing inositol 5′-phosphatase-2 (SHIP2) that perform PIP3 dephosphorylation []. Insulin-mediated elevation of PIP3 level induces serine threonine kinase PDK1 (phosphoinositide-dependent protein kinase-1), thus leading to the phosphorylation and activation of protein kinase C (PKC ζ/λ) and protein kinase B (PKB also known as AKT). One of their actions is the translocation of glucose transporter 4 (GLUT4) to cell membrane and, in consequence, the elevation of glucose uptake []. AKT also stimulates synthesis of protein, glycogenesis, and lipogenesis, but represses lipolysis, glucogenolysis, gluconeogenesis, and proteolysis [].
